Pathway figure: Cancer cells can traverse the tumor suppressive TGFB bottleneck by accumulating mutations (“X”) that disable the signal transduction pathway
Paper: Contextual Determinants of TGF-β Action in Development, Immunity and Cancer. Charles J. David, et al. Nat Rev Mol Cell Biol. ;19(7):419-435. PMC7457231, Figure 6
Possible Homo sapiens genes, matched automatically to the figure's text: KRAS, ZEB1, ANGPTL4, CXCR4

Caption: Cancer cells can traverse the tumor suppressive TGF-β bottleneck by accumulating mutations (“X”) that disable the signal transduction pathway. In many gastrointestinal cancers, TGF-β receptor and SMAD mutations deeply disable the pathway, and this now allows stromal TGF-β to exert pro-tumorigenic effects including immune suppressive action on T and NK cells and activation of stromal paracrine loops such as the production of tumorigenic cytokines (e.g. IL-11) by cancer-associated fibroblasts (CAF). In many other types of cancer, the TGF-β receptors and SMADs remain intact but downstream alterations prevent the pathway from triggering tumor suppressive effects. Thus corrupted, the TGF-β–SMAD pathway can drive a non-lethal EMT as well the production of factors that promote metastatic extravasation, immune evasion, and colonization of target tissues.
